NF-kappaB, a mediator for lung carcinogenesis and a target for lung cancer prevention and therapy
NF-kappaB, a mediator for lung carcinogenesis and a target for lung cancer prevention and therapy. Wenshu Chen, et al. Front Biosci. ;16:1172-1185. PMC3032584, Fig. 1

The canonical pathway is activated by cytokines such as TNF-α. When TNF-α binds to the its receptor 1 (TNFR1), a signaling complex is formed to recruit and activate IKK, which leads to phosphorylation on IκB. IκB is subsequently ubiquitinated and degradated in the proteasome, resulting in NF-κB complex (p65/p50) translocation to the nucleus and activates gene transcription. The noncanonical pathway is activated by cytokines such as CD40L and lymphotoxin β. This pathway involves NIK-mediated IKKα activation and cleavage of p100 to create p52. The NF-κB complex (p52/RelB) moves to the nucleus to activate gene transcription. The atypical pathway is activated by a variety of stimuli such as UV. In this parhway, IKK-independent mechanisms are involved in IκB phosphorylation. Representative antiapoptotic factors induced by NF-κB are shown.

Possible Homo sapiens genes, matched automatically to the figure's text: LTB, TRADD, TRAF2, RELB, XIAP
